 branched-chain keto-acid dehydrogenase complex

Organism: Arabidopsis thaliana

Reactions catalysed:
(S)-3-methyl-2-oxopentanoate + Coenzyme A + NAD => Carbon dioxide + NADH + 2-Methylbutyryl-CoA
Ketoleucine + NAD + Coenzyme A => NADH + Carbon dioxide + Isovaleryl-CoA
α-Ketoisovaleric acid + Coenzyme A + NAD => 2-Methylpropanal + Carbon dioxide + NADH

Subunits:
2-oxoisovalerate dehydrogenase subunit alpha 2, mitochondrial (At5g09300, UniProt Q84JL2), EC 1.2.4.4. The branched-chain alpha-keto dehydrogenase complex catalyzes the overall conversion of alpha-keto acids to acyl-CoA and CO(2). It contains multiple copies of three enzymatic components: branched-chain alpha-keto acid decarboxylase (E1), lipoamide acyltransferase (E2) and lipoamide dehydrogenase (E3) (By similarity).
2-oxoisovalerate dehydrogenase subunit beta 2, mitochondrial (DIN4, UniProt Q9LDY2), EC 1.2.4.4. The branched-chain alpha-keto dehydrogenase complex catalyzes the overall conversion of alpha-keto acids to acyl-CoA and CO(2). It contains multiple copies of three enzymatic components: branched-chain alpha-keto acid decarboxylase (E1), lipoamide acyltransferase (E2) and lipoamide dehydrogenase (E3) (By similarity). Required during sugar starvation and acts under the control of a sugar-sensing mechanism involving Ser/Thr kinases and phosphatases.
Lipoamide acyltransferase component of branched-chain alpha-keto acid dehydrogenase complex, mitochondrial (BCE2, UniProt Q9M7Z1), EC 2.3.1.168. The branched-chain alpha-keto dehydrogenase complex catalyzes the overall conversion of alpha-keto acids to acyl-CoA and CO2. It contains multiple copies of three enzymatic components: branched-chain alpha-keto acid decarboxylase (E1), lipoamide acyltransferase (E2) and lipoamide dehydrogenase (E3). Within this complex, the catalytic function of this enzyme is to accept, and to transfer to coenzyme A, acyl groups that are generated by the branched-chain alpha-keto acid decarboxylase component (By similarity). Required during sugar starvation and acts under the control of a sugar-sensing mechanism involving Ser/Thr kinases and phosphatases
Dihydrolipoyl dehydrogenase 2, mitochondrial (LPD2, UniProt Q9M5K2), EC 1.8.1.4. Lipoamide dehydrogenase is a component of the glycine decarboxylase (GDC) or glycine cleavage system as well as of the alpha-ketoacid dehydrogenase complexes. LPD1 is probably the protein most often associated with the glycine decarboxylase complex while LPD2 is probably incorporated into alpha-ketoacid dehydrogenase complexes.